lapachol
Rattus norvegicus, Comparative Toxicogenomics Database, MeSH C008252

Lapachol results in decreased activity of protein:
- Dhodh (PMID 10658902)
